# UBA2

Organism: Saccharomyces cerevisiae S288C
Source: Gene Ontology annotations (SGD)

Targets (1):
- SMT3 (S000002918), SUMO family protein SMT3: target of SUMO activating enzyme activity, direct assay, PMID 9312010; target of SUMO activating enzyme activity, mutant phenotype, PMID 9312010

Regulator gene: S000002798, E1 ubiquitin-activating protein UBA2
